2-Amino-3-oxoadipate (cpd03283) in ModelSEED biochemistry

formula C6H8NO5, charge -1, mass 174.0; SMILES [NH3+]C(C(=O)[O-])C(=O)CCC(=O)[O-]; InChIKey HXWZRYKURKEOSO-UHFFFAOYSA-M

Synonyms: 2-Amino-3-oxohexanedioic acid; 2-amino-3-ketoadipate

KEGG C05520; MetaCyc 2-AMINO-3-KETOADIPATE

Formed in:
- Glycine + Succinyl-CoA <=> CoA + 2-Amino-3-oxoadipate (rxn00600, EC 2.3.1.37)
Consumed in:
- H+ + 2-Amino-3-oxoadipate => CO2 + 5-Aminolevulinate (rxn01627, EC 2.3.1.37)